Pathway figure: Research progress on the relationship between the TOR signaling pathway regulator, epigenetics, and tumor development
Paper: Research progress on the relationship between the TOR signaling pathway regulator, epigenetics, and tumor development. Jiaen Sun, et al. Front Genet. 2022;13:1006936. PMC9539685, F2
Automatic matches of the figure's words to Homo sapiens gene names (unchecked): RHEB, PTEN, PDK1, TIPRL

Caption: The role of the TIPRL/PP2A axis in cancer development. PP2A is comprised of a scaffold, a regulatory, and a catalytic (C or PP2Ac) subunit, a variable B subunit that comes from four major families, including B, B′, B″, and B‴. PP2A holoenzyme, as a tumor suppressor, can inhibit MYC, Cyclin-dependent kinase 1 (Cdk1), B-cell lymphoma 2 (Bcl-2), Extracellular signal-regulated kinase (ERK), wnt/β-catenin, and eukaryotic translation initiation factor 4E (eIF4E). In addition to inhibition of PP2A, TIPRL can also participate in TRAIL-induced apoptosis and subsequent phosphorylation of MAP kinase 7 (MKK-7) and c-Jun N-terminal kinase (JNK), resulting in cancer cell apoptosis.
